An enzyme class
Reactions measured:
- D-Glyceraldehyde 3-phosphate + Pyruvate <-> CO2 + 1-Deoxy-D-xylulose 5-phosphate
- D-Glyceraldehyde 3-phosphate + DXP synthase <-> Enzyme-ligand complex
- D-Glyceraldehyde 3-phosphate + Methylacetylphosphonate + DXP synthase <-> Enzyme-ligand complex
- Methylacetylphosphonate + DXP synthase <-> Enzyme-ligand complex
- Pyruvate + DXP synthase <-> Enzyme-ligand complex

EC 2.2.1.7, 1-deoxy-D-xylulose-5-phosphate synthase (SABIO-RK enzyme)
Other names: pyruvate:D-glyceraldehyde-3-phosphate acetaldehydetransferase (decarboxylating); 1-deoxy-D-xylulose-5-phosphate pyruvate-lyase (carboxylating); DXP-synthase
Class: Transferases > Transferring aldehyde or ketone residues > Transketolases and Transaldolases